Organism: Homo sapiens
EC: 3.4.24.7
Location: Secreted; extracellular space; extracellular matrix (Probable)
General function: Involved in metalloendopeptidase activity
Specific function: Cleaves collagens of types I, II, and III at one site in the helical domain. Also cleaves collagens of types VII and X. In case of HIV infection, interacts and cleaves the secreted viral Tat protein, leading to a decrease in neuronal Tat's mediated neurotoxicity
Domains: Hemopexin (PF00045), Peptidase_M10 (PF00413), PG_binding_1 (PF01471)

## Associated metabolites
Calcium; Zinc; Marimastat (PMID 10852638, 10669951, 11752352)

## Gene Ontology
Component: extracellular matrix; extracellular region part
Function: peptidase activity; peptidase activity, acting on l-amino acid peptides; metallopeptidase activity; endopeptidase activity; metalloendopeptidase activity; cation binding; transition metal ion binding; calcium ion binding; zinc ion binding; hydrolase activity; catalytic activity; binding; metal ion binding; ion binding
Process: metabolic process; proteolysis; protein metabolic process; macromolecule metabolic process

## References
PMID 15489334, PMID 2167156, PMID 3030290, PMID 3009463, PMID 3037355, PMID 3027129, PMID 2557822, PMID 3032950, PMID 1645757, PMID 16807369, PMID 7656013, PMID 8031754, PMID 8278810, PMID 8090713, PMID 9484219

Protein: Interstitial collagenase (gene MMP1, UniProt P03956, HMDBP02457, locus 11q22.3); also called 22 kDa interstitial collagenase, 27 kDa interstitial collagenase, Fibroblast collagenase, MMP-1, Matrix metalloproteinase-1